Organism: Homo sapiens

Receptors in cell-cell communication lists:
1. GPR84 (G protein-coupled receptor 84): listed by MetaLinksDB; metabolite activation

Ligand: Undecanoic acid